# The Synthetic Mycobacterium-specific Pore-forming Disruption 1 Peptide (MAD1) Family (TC 1.D.144)

Transporter Classification Database family. Class 1: Channels/Pores; subclass 1.D: Non-Ribosomally Synthesized Channels.

The Synthetic Mycobacterium-specific Pore-forming Disruption-1 Peptide (MAD1) Family Precision antimicrobials should kill pathogens without damaging commensal bacteria in the host, and thereby cure disease without antibiotic-associated dysbiosis. Simonson et al. 2021 reported the de novo design of a synthetic host defence peptide that targets a specific pathogen by mimicking key molecular features of the pathogen's channel-forming outer membrane proteins, modeled after MspA (TC# 1.B.24.1.1) of Mycobacteria. By exploiting physical and structural vulnerabilities within the pathogen's cellular envelope, Simonson et al. 2021 designed a 13 residue peptide sequence (MAD1, KRWHWWRRHWVVW-NH2) that undergoes instructed tryptophan-zippered assembly within the mycolic acid-rich outer membrane of Mycobacterium tuberculosis. It specifically kills the pathogen without collateral toxicity towards lung commensal bacteria or host tissue. These mycomembrane-templated assemblies elicit rapid mycobactericidal activity and enhance the potency of antibiotics by improving their otherwise poor diffusion across the rigid M. tuberculosis envelope with respect to agents that exploit transmembrane protein channels for antimycobacterial activity. This biomimetic strategy may aid the design of other narrow-spectrum antimicrobial peptides (Simonson et al. 2021).